ADAM-like, decysin 1
KEGG ortholog K08634
Symbol: ADAMDEC1
EC: 3.4.24.-

Functional classification
KEGG Orthology (KO) > Brite Hierarchies > Protein families: metabolism > Peptidases and inhibitors
Peptidases and inhibitors > Metallo peptidases > Family M12: astacin/adamalysin family

Genes in model organisms
Homo sapiens (human): ADAMDEC1
Mus musculus (house mouse): Adamdec1
Rattus norvegicus (rat): Adamdec1

References
Berger M et al. Association of ADAMDEC1 haplotype with high factor VIII levels in venous thromboembolism. Thromb Haemost 99:905-8 (2008) PMID:18449420
